Pathway figure: Tryptophan Levels as a Marker of Auxins and Nitric Oxide Signaling
Paper: Tryptophan Levels as a Marker of Auxins and Nitric Oxide Signaling. Pedro López-Gómez, et al. Plants (Basel). 2022 May;11(10):1304. PMC9144324, F1
Possible Homo sapiens genes, matched automatically to the figure's text: ASB1

Caption: The main pathways for indole-3-acetic acid (IAA) metabolism in plants and the signaling networks involving auxin, NO, and cellular messengers. The main results of this article involving this pathway are represented by plain red lines. Possible implications derived from our results are indicated by dashed red lines. Plain arrow heads indicate inhibition/reduction. Plain black arrows represent described metabolic routes, while dashed black arrows describe not yet clear pathways. Organelles are not drawn to scale. AMIDASE-LIKE PROTEIN 1 (AMI1), anthranilate (ANTANTHRANILATE SYNTHASE α SUBUNIT 1), (ASA1), ANTHRANILATE SYNTHASE β SUBUNIT 1 (ASB1), cyclic GMP (cGMP), CYTOCHROME P450, family 79, sub-family B, polypeptides 2 and 3 (CYP79B2/B3), guanylate cyclase (GC), indole-3-acetamide(IAM), indole-3-acetonitrile (IAN), indole-3-acetaldoxime (IAOx), indole-3-butyric acid (IBA), indole-3-pyruvic acid (IPyA), mitogen activated protein kinase signaling (MAPK), phenylalanine (Phe), TRYPTOPHAN AMINOTRANSFERASE OF ARABIDOPSIS 1 (TAA1), TRYPTOPHAN AMINOTRANSFERASE-RELATED PROTEIN (TAR), TRYPTOPHAN AMINOTRANSFERASE (Trp-AT), REVERSALOFSAV3PHENOTYPE 1 (VAS1), and YUCCA flavin-containing monooxygenases (YUC).
